5-Fluorouridine triphosphate
KEGG compound C21749

Properties
  Formula: C9H14FN2O15P3
  Exact mass: 501.9591
  Mol weight: 502.13

Reactions
  ATP + 5-Fluorouridine diphosphate <=> ADP + 5-Fluorouridine triphosphate (R11894, EC 2.7.4.6)

Pathways
  Drug metabolism - other enzymes (map00983)

Cross-references
  PubChem: 354264343
